# SoxR regulon

Organism: Burkholderia sp. 383
Source: RegPrecise 3
Regulator type: Transcription factor
Regulation mode: activator (repressor)
Size: 6 genes in 3 operons
Method: comparative genomics reconstruction; positions are relative to the first gene's start codon

Regulated operons:
Operon soxR
  Site: AGTTGAAGTTAACTTCAAGT at -42 (score 6.7)
  soxR (Bcep18194_B1003): Redox-sensitive transcriptional activator, MerR family
Operon cmeA-cmeB-cmeC
  Site: ACTTGAAGTTAACTTCAACT at -58 (score 6.7)
  cmeA (Bcep18194_B1004): RND transporter, membrane fusion protein
  cmeB (Bcep18194_B1005): RND transporter, inner membrane protein
  cmeC (Bcep18194_B1006): RND transporter, outer membrane protein
Operon PF07690-PF11811
  Site: ACTTGAAGTTAACTTCAATT at -65 (score 6.3)
  PF07690 (Bcep18194_B1327): Permease of the major facilitator superfamily
  PF11811 (Bcep18194_B1328): Protein of unknown function DUF3331

Biological process: Superoxide stress response
Effector: Paraquat
Regulator family: MerR
Regulator locus tag: Bcep18194_B1003
Regulog: SoxR - Burkholderia
